Regulon: CodY regulon
Species: Bacillus clausii KSM-K16
Database: RegPrecise 3
Biological process: Amino acid metabolism
Effector: Guanosine triphosphate; Branched-chain amino acids
Regulator family: CodY
Regulator locus tag: ABC2273
Regulog: CodY - Bacillales
Regulator type: Transcription factor
Size: 12 genes in 8 operons
Method: comparative genomics reconstruction; positions are relative to the first gene's start codon

Regulated operons:
Operon gltO
  Site: AATTTTTAATAAAAT at -77 (score 4.3)
  gltO (ABC3908): Proton/sodium-glutamate symport protein
Operon gamR
  Site: AATTTTCGAAAAATA at -208 (score 4.5)
  gamR (ABC0645): Predicted transcriptional regulator of glucosamine utilization, GntR family
Operon chi
  Site: TATTTTTCGAAAATT at -117 (score 4.5)
  chi (ABC0646): Chitinase (EC 3.2.1.14)
Operon glnA2
  Site: TATTATCTGAATATT at -122 (score 4.7)
  glnA2 (ABC3940): Glutamine synthetase type I (EC 6.3.1.2)
Operon ABC3806
  Site: AAATTTAAAAAAATT at -191 (score 4.5)
  ABC3806: Hypothetical protein
Operon ABC1961
  Site: TTTTTTCAGAAAATA at -101 (score 4.6)
  ABC1961: Sodium/proline symporter
Operon oppA-oppB-oppC-appD-oppF
  Sites: TATTTTTGGAAAATT at -245 (score 4.5); AATAATTTTAAAATT at -55 (score 4.5)
  oppA (ABC3661): Oligopeptide ABC transporter, periplasmic oligopeptide-binding protein OppA (TC 3.A.1.5.1)
  oppB (ABC3660): Oligopeptide transport system permease protein OppB (TC 3.A.1.5.1)
  oppC (ABC3659): Oligopeptide transport system permease protein OppC (TC 3.A.1.5.1)
  appD (ABC3658): Oligopeptide transport ATP-binding protein OppD (TC 3.A.1.5.1)
  oppF (ABC3657): Oligopeptide transport ATP-binding protein OppF (TC 3.A.1.5.1)
Operon ytcI
  Site: CTTTTTTAGAAAATT at -175 (score 4.3)
  ytcI (ABC3255): Acyl-coenzyme A synthetases/AMP-(fatty) acid ligases
